Receptor: ILDR1
Organism: Homo sapiens
Protein name: Immunoglobulin-like domain-containing receptor 1

Ligands in cell-cell communication lists:
1. MXRA5 (Matrix-remodeling-associated protein 5): listed by Cellinker (via LIANA), LIANA consensus, NicheNet v2
2. KIAA0319L (Dyslexia-associated protein KIAA0319-like protein): listed by Cellinker (via LIANA), NicheNet v2
3. CR2 (Complement receptor type 2): listed by Cellinker (via LIANA)
4. FCGR1A (High affinity immunoglobulin gamma Fc receptor I): listed by Cellinker (via LIANA)
5. FCGR2A (Low affinity immunoglobulin gamma Fc region receptor II-a): listed by Cellinker (via LIANA)
6. IGDCC3 (Immunoglobulin superfamily DCC subclass member 3): listed by Cellinker (via LIANA)
7. IL6R (Interleukin-6 receptor subunit alpha): listed by Cellinker (via LIANA)
8. LILRB1 (Leukocyte immunoglobulin-like receptor subfamily B member 1): listed by Cellinker (via LIANA)
9. PILRB (Paired immunoglobulin-like type 2 receptor beta): listed by Cellinker (via LIANA)